fatty acid salvage

Source: MetaCyc pathway diagram

Identifier: PWY-7094

Processes:
1. ATP + decanoate + coenzyme A => decanoyl-CoA + AMP + diphosphate
   catalysed by: PA3300; PA3299
2. an oxidized electron-transfer flavoprotein + decanoyl-CoA + H+ => a reduced electron-transfer flavoprotein + (2E)-dec-2-enoyl-CoA
   catalysed by: MCAD; FadE
3. H2O + (2E)-dec-2-enoyl-CoA => (S)-3-hydroxydecanoyl-CoA
   catalysed by: FadB
4. (S)-3-hydroxydecanoyl-CoA + NAD+ => H+ + 3-oxodecanoyl-CoA + NADH
   catalysed by: FadB
5. 3-oxodecanoyl-CoA + coenzyme A => acetyl-CoA + octanoyl-CoA
   catalysed by: FadA
6. octanoyl-CoA + a malonyl-[acp] + H+ => CO2 + a 3-oxodecanoyl-[acp] + coenzyme A
   catalysed by: β-ketodecanoyl-[acyl-carrier-protein] synthase
